GLS (glutaminase)
Homo sapiens, PhosphoSitePlus regulatory sites

Protein type: Amino Acid Metabolism - alanine, aspartate and glutamate; Amino Acid Metabolism - arginine and proline; EC 3.5.1.2; Energy Metabolism - nitrogen; Hydrolase; Mitochondrial; Other Amino Acids Metabolism - D-Glutamine and D-glutamate
UniProt: O94925

Modified sites with a known effect (7):
- S95 phosphorylation: THPQPGVsPPAAPAA | function: enzymatic activity, inhibited | process: cell growth, inhibited; cell motility, inhibited | note: decreases vimentin levels | PMID 30092248
- K158 succinylation: QEKIPVHkFITALKS | function: protein stabilization | process: autophagy, induced | note: suppresses its Lys48-linked ubiquitination | PMID 30910998
- K158 ubiquitylation: QEKIPVHkFITALKS | domain EF-hand_14 | function: protein degradation; ubiquitination; succinylation | process: carcinogenesis, inhibited; cell growth, inhibited | note: SIRT5 downregulated | PMID 31843902
- K164 succinylation: HKFITALkSTGLRTS | domain EF-hand_14 | function: protein degradation; protein stabilization; ubiquitination; succinylation | process: carcinogenesis, inhibited; autophagy, induced; cell growth, inhibited | note: suppresses its Lys48-linked ubiquitination; SIRT5 downregulated | PMID 30910998; 31843902
- K311 succinylation: YVHRYVGkEPSGLRF | domain Glutaminase | function: protein conformation; enzymatic activity, induced | process: carcinogenesis, induced; cell growth, induced | protein binding: GLS2 (induced) | note: succinylation results in conformational changes, enhanced oligomerization, apoptosis induced by antioxidative stress | PMID 33991485
- K311 acetylation: YVHRYVGkEPSGLRF | domain Glutaminase | function: ubiquitination; enzymatic activity, inhibited; protein conformation | process: carcinogenesis, inhibited; cell growth, inhibited; cell motility, inhibited | protein binding: glutaminase (induced); TRIM21 (induced) | note: interaction between TRIM21 and GAC led  to K63-linked ubiquitination and inhibited GAC enzymatic activity; TEM micrographs, K311 acetylation induces inhibition of superoligomer assembly | PMID 23935106; 35864951
- S314 phosphorylation: RYVGKEPsGLRFNKL | domain Glutaminase | function: enzymatic activity, induced | process: cell differentiation, inhibited; cell growth, induced | PMID 29515166
